Relations of Homo sapiens OR7A19P in Comparative Toxicogenomics Database, through Pathway Commons

OR7A19P is affected by bisphenol A [PMID 33476716].